Curated chemical-gene interactions, Comparative Toxicogenomics Database
Organism: Azumapecten farreri

Effects on cell and tissue processes:
- [sodium arsenate affects carnitine metabolic process] which results in decreased abundance of the compound, in Gills (PMID 36459772)
- [sodium arsenite affects carnitine metabolic process] which results in decreased abundance of the compound, in Gills (PMID 36459772)

Compound: 3-methylbutyrylcarnitine (MeSH C027333)
